Organism: Homo sapiens

Subunits:
Breast cancer type 1 susceptibility protein (BRCA1, UniProt P38398), EC 6.3.2.-. E3 ubiquitin-protein ligase that specifically mediates the formation of 'Lys-6'-linked polyubiquitin chains and plays a central role in DNA repair by facilitating cellular responses to DNA damage. It is unclear whether it also mediates the formation of other types of polyubiquitin chains. The E3 ubiquitin-protein ligase activity is required for its tumor suppressor function. The BRCA1-BARD1 heterodimer coordinates a diverse range of cellular pathways such as DNA damage repair, ubiquitination and transcriptional regulation to maintain genomic stability. Regulates centrosomal microtubule nucleation. Required for normal cell cycle progression from G2 to mitosis. Required for appropriate cell cycle arrests after ionizing irradiation in both the S-phase and the G2 phase of the cell cycle. Involved in transcriptional regulation of P21 in response to DNA damage. Required for FANCD2 targeting to sites of DNA damage. May function as a transcriptional regulator. Inhibits lipid synthesis by binding to inactive phosphorylated ACACA and preventing its dephosphorylation. Contributes to homologous recombination repair (HRR) via its direct interaction with PALB2, fine-tunes recombinational repair partly through its modulatory role in the PALB2-dependent loading of BRCA2-RAD51 repair machinery at DNA breaks. Component of the BRCA1-RBBP8 complex which regulates CHEK1 activation and controls cell cycle G2/M checkpoints on DNA damage via BRCA1-mediated ubiquitination of RBBP8.
Fanconi anemia group J protein (BRIP1, UniProt Q9BX63), EC 3.6.4.13. DNA-dependent ATPase and 5' to 3' DNA helicase required for the maintenance of chromosomal stability. Acts late in the Fanconi anemia pathway, after FANCD2 ubiquitination. Involved in the repair of DNA double-strand breaks by homologous recombination in a manner that depends on its association with BRCA1.

Enzyme or complex: BRCA1-BACH1 complex